2,3-bisphosphoglycerate-independent phosphoglycerate mutase (gene GPMI, UniProt Q4L4K6, HMDBP13281); also called BPG-independent PGAM, Phosphoglyceromutase, iPGM

Organism: Staphylococcus haemolyticus JCSC1435
EC: 5.4.2.12
Specific function: Catalyzes the interconversion of 2-phosphoglycerate and 3-phosphoglycerate.
Domains: Metalloenzyme (PF01676), iPGM_N (PF06415)

Pathways
Biosynthesis of amino acids (map01230); Biosynthesis of secondary metabolites (map01110); Carbon metabolism (map01200); Glycine, serine and threonine metabolism (map00260); glycolysis; Glycolysis / Gluconeogenesis (map00010); Methane metabolism (map00680); Microbial metabolism in diverse environments (map01120)

Gene Ontology
Biological process: glycolysis; glucose catabolic process
Cellular component: cytoplasm
Molecular function: manganese ion binding; 2,3-bisphosphoglycerate-independent phosphoglycerate mutase activity

References
PMID 16237012